Pathway: (R)-pantothenate biosynthesis
Organism: Cereibacter sphaeroides (strain ATCC 17029 / ATH 2.4.9) (Rhodobacter sphaeroides)

Class: Cofactor biosynthesis

Sub-pathway: (R)-pantoate from 3-methyl-2-oxobutanoate
Step 1 of 2: 3-methyl-2-oxobutanoate hydroxymethyltransferase, gene panB (Rsph17029_0402), UniProt A3PGQ2, EC 2.1.2.11
  (6R)-5,10-methylene-5,6,7,8-tetrahydrofolate + 3-methyl-2-oxobutanoate + H2O = 2-dehydropantoate + (6S)-5,6,7,8-tetrahydrofolate [RHEA:11824]
  Cofactors: Mg(2+)
  Location: Cytoplasm
  Evidence for the pathway: by sequence model

Sub-pathway: (R)-pantothenate from (R)-pantoate and beta-alanine
Step 1 of 1: Pantothenate synthetase, gene panC (Rsph17029_0403), UniProt A3PGQ3, EC 6.3.2.1
  (R)-pantoate + beta-alanine + ATP = (R)-pantothenate + AMP + diphosphate + H(+) [RHEA:10912]
  Location: Cytoplasm
  Evidence for the pathway: by sequence model
